Mycobiota: interactions between commensal fungi and the host immune system
The mycobiota: interactions between commensal fungi and the host immune system. David M. Underhill, et al. Nat Rev Immunol. ;14(6):405-416. PMC4332855, F3

Different body sites are colonized by diverse groups of fungi, and the communities are shaped by the characteristics of each environment. Epithelial cells at these surfaces produce antimicrobial peptides that directly modulate fungal survival. In response to fungi, cytokines and chemokines that recruit immune cells are also produced. Fungi may also be directly sensed by dendritic cells and γδT cells at epithelial surfaces. When epithelial barriers are breached, macrophages, dendritic cells, and neutrophils kill fungi and produce cytokines that promote adaptive immune responses. Innate lymphoid cells may also respond directly to fungi by producing cytokines. Genetic studies in humans have revealed proteins (indicated in red) that are particularly important for antifungal defence and implicate a crucial role for the IL-17 pathway in this process.

Candidate Homo sapiens genes, from OCR of the figure and alias matching: S100A9, CLEC7A, CARD9, DOCK8, IL1B, STAT1, STAT3, IL12RB1
